NsrR regulon
Shewanella frigidimarina NCIMB 400, RegPrecise 3

Biological process: Nitrosative stress response
Effector: Nitric oxide
Regulator family: Rrf2
Regulator locus tag: Sfri_4024
Regulog: NsrR - Shewanellaceae
Regulator type: Transcription factor
Regulation mode: repressor
Size: 6 genes in 4 operons
Method: comparative genomics reconstruction; positions are relative to the first gene's start codon

Regulated operons:
Operon nnrS2-nrfA
  Site: AGATTTATATATTATGCATGT at -64 (score 5.6)
  nnrS2 (Sfri_3037): NnrS protein involved in response to NO
  nrfA (Sfri_3036): Nitrite reductase, cytochrome c(552)
Operon hmp
  Site: ACCTTTATATAATTTATATGT at -125 (score 4.8)
  hmp (Sfri_3699): Flavohemoprotein (Hemoglobin-like protein) (Flavohemoglobin) (Nitric oxide dioxygenase) (EC 1.14.12.17)
Operon dnrN
  Site: AGATGCACATAAAATACATGT at -26 (score 5.2)
  dnrN (Sfri_0450): Nitric oxide-dependent regulator DnrN or NorA
Operon hcp-hcr
  Site: ACATGTAAAACTTATACATGA at -43 (score 5)
  hcp (Sfri_3609): Hydroxylamine reductase (EC 1.7.-.-)
  hcr (Sfri_3608): NADH oxidoreductase hcr (EC 1.-.-.-)
